FAM32A (Homo sapiens): relations recorded in Comparative Toxicogenomics Database
Pathway Commons computed the links between genes from records about chemicals. Many just mean that two genes share a chemical or a treatment in the cited papers.

FAM32A has its expression controlled by INS [PMID 28628672].
FAM32A is affected by 2,3,7,8-tetrachlorodibenzodioxine [PMID 22903824]; 3-isobutyl-1-methyl-7H-xanthine [PMID 28628672]; Copper [PMID 24690739]; Lactic Acid [PMID 30851411]; Resveratrol [PMID 23557933]; Selenium [PMID 19244175]; all-trans-retinoic acid [PMID 33167477]; atrazine [PMID 22378314]; benzo[a]pyrene [PMID 27901495]; bisphenol F [PMID 28628672]; copper(II) sulfate [PMID 19549813]; cyclosporin A [PMID 25562108]; dexamethasone [PMID 28628672]; disulfiram [PMID 24690739]; doxorubicin [PMID 29803840]; indometacin [PMID 28628672]; leflunomide [PMID 28988120]; valproic acid [PMID 17292431, 25979313].